Reaction: Benzoate <=> 3-Hydroxybenzoate
KEGG reaction R01427

Equation:
Benzoate <=> 3-Hydroxybenzoate

Compounds:
Benzoate (C00180, C7H6O2)
3-Hydroxybenzoate (C00587, C7H6O3)

Substrate-product pairs:
Benzoate / 3-Hydroxybenzoate (RC00490)

Pathways:
Benzoate degradation (map00362)
Microbial metabolism in diverse environments (map01120)
Degradation of aromatic compounds (map01220)

Comment:
oxidoreduction
incomplete reaction
